# FadR - Psychromonadaceae/Aeromonadales

Organism: Psychromonadaceae/Aeromonadales
Source: RegPrecise 3
Regulator type: Transcription factor
Regulation mode: repressor (activator)
Genomes: Moritella sp. PE36 (3 genes); Psychromonas sp. CNPT3 (1 genes); Psychromonas ingrahamii 37 (1 genes); Aeromonas hydrophila subsp. hydrophila ATCC 7966 (4 genes); Aeromonas salmonicida subsp. salmonicida A449 (4 genes)
Most common sites: AACAGGTCAGACCTCTG, CACTGGTCTGATTTCTT, ATGAGGTCTGACCTCTT, TTCTGGTCTGACCTCTG, TGCTGATCAGACCAGTG, AACTGATCAGACCAGTG

Regulated gene orthologs, most conserved first:
- fadI (3-ketoacyl-CoA thiolase (EC 2.3.1.16) @ Acetyl-CoA acetyltransferase (EC 2.3.1.9)): 3 of 5 genomes (PE36_17987, AHA_2153, ASA_2146)
- fadJ (FadJ component of anaerobic fatty acid oxidation complex): 3 of 5 genomes (PE36_17982, AHA_2154, ASA_2145)
- fadE (Acyl-CoA dehydrogenase, short-chain specific (EC 1.3.99.2)): 3 of 5 genomes (PE36_21579, AHA_1573, ASA_2784)
- fabB (fatty oxidation complex, alpha subunit FadB): 2 of 5 genomes (PCNPT3_07205, Ping_1995)
- fadL (Long-chain fatty acid transport protein precursor): 2 of 5 genomes (AHA_2145, ASA_2156)

Biological process: Fatty acid degradation
Effector: Palmitoyl-CoA; Oleoyl-CoA
Regulator family: GntR/Others
